Reaction: 5-Hydroxy-L-arginine <=> Guanidine + L-Glutamate 5-semialdehyde
KEGG reaction R10082

[Equation]
5-Hydroxy-L-arginine <=> Guanidine + L-Glutamate 5-semialdehyde

[Compounds]
- L-Glutamate 5-semialdehyde (C01165, C5H9NO3)
- Guanidine (C17349, CH5N3)
- 5-Hydroxy-L-arginine (C20330, C6H14N4O3)

[Enzymes]
- 2-oxoglutarate/L-arginine monooxygenase/decarboxylase (succinate-forming) (EC 1.14.20.7)

[Comment]
- spontaneous
- the second step of two-step reaction (see R09785, R10081+R10082)

[Cross-references]
- RHEA: 31530
